A drug

[Properties]
* Formula: C22H29ClN3O9P
* Exact mass: 545.1330
* Mol weight: 545.90

[Efficacy]
* Antiviral, NS5B polymerase inhibitor

[Targets]
* HCV NS5B polymerase

[Pathways of the targets]
* Viral genome structure (ko03230)
* Viral replication (ko03240)
* Hepatitis C (ko05160)

[Class]
* Antiviral
* DG03198  Anti-HCV agent
* DG02000  HCV NS5B polymerase inhibitor

The drug described above: Uprifosbuvir (USAN/INN)
KEGG drug D10996

[Classification]
* Drug groups > Antiviral > DG03198  Anti-HCV agent > DG02000  HCV NS5B polymerase inhibitor
* Antimicrobials > Antivirals > Genome replication inhibitor > HCV NS5A/NS5B inhibitor

[Comment]
* Treatment of hepatitis C

[Cross-references]
* CAS: 1496551-77-9
* PubChem: 342581836
